hsa-miR-148a-3p
Mus musculus, miRTarBase

Content: experimentally tested microRNA to target interactions; genes are those of the organism named

Weak evidence from HITS-CLIP聽, PMID 24038734 (1):
- Tmem127 (transmembrane protein 127)
